A biochemical reaction

[Equation]
L-Glutamate + alpha-Aminoadipate carrier protein LysW + ATP <=> LysW-L-glutamate + ADP + Orthophosphate

[Compounds]
  ATP (C00002, C10H16N5O13P3)
  ADP (C00008, C10H15N5O10P2)
  Orthophosphate (C00009, H3PO4)
  L-Glutamate (C00025, C5H9NO4)
  alpha-Aminoadipate carrier protein LysW (C19885, C5H8NO4R)
  LysW-L-glutamate (C20948, C10H15N2O7R)

[Substrate-product pairs]
  ATP / ADP (RC00002)
  L-Glutamate / LysW-L-glutamate (RC00064)
  alpha-Aminoadipate carrier protein LysW / LysW-L-glutamate (RC00090)

[Pathways]
  Arginine biosynthesis (map00220)
  Metabolic pathways (map01100)
  2-Oxocarboxylic acid metabolism (map01210)
  Biosynthesis of amino acids (map01230)

[Modules]
  Ornithine biosynthesis, mediated by LysW, glutamate => ornithine (M00763)

The reaction described above: LysW:L-glutamate ligase (ADP-forming)
KEGG reaction R10929

[Enzymes]
  glutamate---[amino group carrier protein] ligase (EC 6.3.2.60)
  (EC 6.3.2.-)

[Orthologs]
  glutamate---[amino group carrier protein] ligase (argX, K19412)
  alpha-aminoadipate-LysW ligase/glutamate-LysW ligase (K25032)

[Cross-references]
  RHEA: 52627
